PTBP3
Organism: Homo sapiens
Identifier: O95758
Protein name: Polypyrimidine tract-binding protein 3

Regulation collected from pathway and interaction resources:
1. AR (Androgen receptor) regulates transcription of PTBP3 [HTRIdb; PMID 20610535]
2. hsa-miR-210-3p targets the mRNA of PTBP3 [miRTarBase; PMID 23024754]

Intercellular roles and location: intracellular